Gene and protein expressions and metabolomics exhibit activated redox signaling and wnt/Beta-catenin pathway are associated with metabolite dysfunction in patients with chronic kidney disease
Gene and protein expressions and metabolomics exhibit activated redox signaling and wnt/β-catenin pathway are associated with metabolite dysfunction in patients with chronic kidney disease. Dan-Qian Chen, et al. Redox Biol. 2017 Aug;12:505-521. PMC5369369, F55

Automatic matches of the figure's words to Homo sapiens gene names (unchecked): KEAP1, LRP6, LRP5, APC, IMPACT, CTNNB1
